ZCCHC14 (zinc finger, CCHC domain containing 14)
Signalling relations curated in SPIKE. Organism: Homo sapiens.

- Interacts with: NFIC (IP) [PMID 16189514]